Organism: Mus musculus

Receptors in cell-cell communication lists:
Musk (Muscle, skeletal receptor tyrosine-protein kinase): listed by Baccin 2020, Cain 2020, CellTalkDB, ConnectomeDB2025, LIANA mouse consensus, OmniPath ligrecextra, Skelly 2018; inferred from the human pair; other ligand; curators' verdict: not expressed; PMID 15159418
Lrp4 (Low-density lipoprotein receptor-related protein 4): listed by ConnectomeDB2025; inferred from the human pair; PMID 37356721

Ligand: Colq
Protein name: Acetylcholinesterase collagenic tail peptide